F09C8.1, Protein F09C8.1 (Caenorhabditis elegans)
=================================================

Lipid-related gene in the LIPID MAPS Proteome Database (LMP008054). Gene ID 181691. UniProt O01300.

Synonyms: CELE_F09C8.1
Reactome pathways: Acyl chain remodelling of PC; Disease; Diseases associated with visual transduction; Glycerophospholipid biosynthesis; Metabolism; Metabolism of lipids and lipoproteins; Phospholipid metabolism; Retinoid metabolism and transport; Signal Transduction; Visual phototransduction
GO function: hydrolase activity, acting on ester bonds (IEA)
GO process: lipid metabolic process (IEA)
Domains: Lipase, GDSL; SGNH_hydro-type_esterase_dom